Organism: Homo sapiens
Source: CollecTRI2
Regulator class: DNA-binding transcription factor
Content: signed links from curated resources and from text mining of abstracts (ExTRI2); counts in brackets are statements of an increase or a decrease

Activated targets (6):
- COL2A1 (collagen type II alpha 1 chain): ExTRI2 (6 up, 0 down); PMID 22511961, 26245691
- FGF10 (fibroblast growth factor 10): ExTRI2; PMID 15329346
- FGFR3 (fibroblast growth factor receptor 3): ExTRI2; PMID 10572046
- FOXC2 (forkhead box C2): ExTRI2; PMID 10886375
- IHH (Indian hedgehog signaling molecule): ExTRI2; PMID 10572046
- SOX9 (SRY-box transcription factor 9): ExTRI2, GEREDB (7 up, 0 down); PMID 12154128, 22511961, 26245691, 15703179, 10572046

Repressed targets (4):
- NEU1 (neuraminidase 1): ExTRI2; PMID 19217813
- PAX3 (paired box 3): ExTRI2, GEREDB, NTNU Curated (0 up, 3 down); PMID 18796301, 22768305
- RUNX2 (RUNX family transcription factor 2): ExTRI2, GOA, GEREDB, NTNU Curated (1 up, 17 down); PMID 15703179, 19306868, 35139106, 16421188, 22093831, 10572046
- HIF1A (hypoxia inducible factor 1 subunit alpha): ExTRI2; PMID 28479297

Targets with no sign in the literature, given a positive sign by the database's default rules (11):
- ACAN (aggrecan): ExTRI2; PMID 26245691
- BMP4 (bone morphogenetic protein 4): GEREDB; PMID 11180960
- COL10A1 (collagen type X alpha 1 chain): GEREDB; PMID 19306868
- GATA3 (GATA binding protein 3): ExTRI2; PMID 29746601
- GDF5 (growth differentiation factor 5): GEREDB; PMID 12588851
- MIR17HG (miR-17-92a-1 cluster host gene): ExTRI2; PMID 29746601
- MSX1 (msh homeobox 1): ExTRI2; PMID 9256352
- NKX3-1 (NK3 homeobox 1): ExTRI2; PMID 9256352
- SIX6 (SIX homeobox 6): ExTRI2; PMID 29746601
- TCF21 (transcription factor 21): ExTRI2; PMID 10944221
- WNT5A (Wnt family member 5A): GEREDB; PMID 11180960

Regulator: NKX3-2 (NK3 homeobox 2)
